Lipa mouse PMID:24370824
Organism: Mus musculus
Type: Gene Ontology causal activity model

Activities:
1. activity of Lipa [mutant phenotype: PMID 24370824]
   is causally upstream of or within cholesterol storage [mutant phenotype: PMID 24370824]

2. activity of Lipa [mutant phenotype: PMID 24370824]
   is causally upstream of or within response to xenobiotic stimulus [mutant phenotype: PMID 24370824]

3. activity of Lipa [mutant phenotype: PMID 24370824]
   is causally upstream of or within liver development [mutant phenotype: PMID 24370824]

4. activity of Lipa [mutant phenotype: PMID 24370824]
   is causally upstream of or within liver morphogenesis [mutant phenotype: PMID 24370824]

5. activity of Lipa [mutant phenotype: PMID 24370824]
   is causally upstream of or within cholesterol metabolic process [mutant phenotype: PMID 24370824]

Gene products: Lipa